Candidate Homo sapiens genes, from OCR of the figure and alias matching: RAC1, BAD, HTR2A, NGF, FGF2, FGFR1, IRS1, GAB1, GRB2, FRAT1, CREB1, APC

Caption: Expression of the DBNDD1 signaling pathway in prostate cancer (MetaCore). Using the MetaCore platform to analyze genes co-expressed with DBNDD1 from the associated TCGA dataset, we found that “Regulation of GSK3-beta in bipolar disorder” was linked to prostate cancer progression (with p < 0.05 set as the cutoff value)
Paper: Dysbindin Domain-Containing 1 in Prostate Cancer: New Insights into Bioinformatic Validation of Molecular and Immunological Features. Van Thi Ngoc Tram, et al. Int J Mol Sci. 2023 Aug;24(15). PMC10418609, F8
Pathway figure: Expression of the DBNDD1 signaling pathway in prostate cancer (MetaCore)
